chitin biosynthesis

Organisms with evidence: Arabidopsis thaliana, Escherichia coli str. K-12 substr. MG1655, Saccharomyces cerevisiae, Spinacia oleracea, Bifidobacterium bifidum, Sulfurisphaera tokodaii, Limosilactobacillus fermentum, Lactococcus lactis, Homo sapiens, Mycoplasmoides pneumoniae M129, Giardia duodenalis, Pyrococcus furiosus, Thermotoga maritima, Mycobacterium tuberculosis H37Rv, Campylobacter jejuni subsp. jejuni NCTC 11168 = ATCC 700819, Candida albicans, Rattus norvegicus, Drosophila melanogaster, Aedes aegypti, Mus musculus, Mycosarcoma maydis, Saccharomyces cerevisiae SK1, Manduca sexta, Streptococcus mutans, Nicotiana tabacum, Bacillus subtilis, Pseudomonas aeruginosa, Bifidobacterium longum, Solanum tuberosum, Yersinia enterocolitica (type O:8), Apis mellifera
Source: MetaCyc
The source copy stores no step order; order and directions below are inferred from shared metabolites.

Reactions in order:
1. α-D-glucose 6-phosphate <=> β-D-fructofuranose 6-phosphate (EC 5.3.1.9; PGLUCISOM-RXN)
   enzyme: phosphoglucose isomerase [Arabidopsis thaliana], encoded by PGI1 (At4g24620); located in plastid
   enzyme: glucose-6-phosphate isomerase [Escherichia coli], encoded by pgi (b4025); inhibited by phosphoenolpyruvate (competitive), D-gluconate 6-phosphate; located in cytosol
   enzyme: phosphohexose isomerase, gene not recorded; inhibited by Hg2+, Ni2+, Sr2+, Zn2+, Cd2+, D-gluconate 6-phosphate (competitive), D-ribulose 5-phosphate (competitive), D-ribose 5-phosphate (competitive)
   enzyme: glucose-6-phosphate isomerase [Saccharomyces cerevisiae], encoded by PGI1 (YBR196C)
   enzyme: glucose-6-phosphate isomerase, gene not recorded (protein cytosolic glucose-6-phosphate isomerase)
   enzyme: glucose-6-phosphate isomerase [Spinacia oleracea], encoded by GPIS; located in cytoplasm
   enzyme: glucose-6-phosphate isomerase [Bifidobacterium bifidum], encoded by pgi
   enzyme: glucose-6-phosphate isomerase [Sulfolobus tokodaii], encoded by ST0242 (STK_02420)
   enzyme: glucose-6-phosphate isomerase [Lactobacillus fermentum], encoded by fruI (Q83XM3)
   enzyme: glucose-6-phosphate isomerase [Lactococcus lactis], encoded by pgi (LL2168)
   enzyme: glucose-6-phosphate isomerase [Homo sapiens], encoded by GPI (P06744)
   enzyme: glucose-6-phosphate isomerase [Mycoplasma pneumoniae], encoded by pgi (MPN_250); located in cytosol
   enzyme: glucose-6-phosphate isomerase [Giardia intestinalis], encoded by GL50803_9115 (E2RTY6)
   enzyme: glucose-6-phosphate isomerase [Pyrococcus furiosus], encoded by pgiA (PF0196)
   enzyme: glucose-6-phosphate isomerase [Thermotoga maritima], encoded by pgi (TM_1385)
   enzyme: glucose-6-phosphate isomerase [Mycobacterium tuberculosis], encoded by pgi (Rv0946c); located in inner membrane (sensu Actinobacteria), cytosol
2. L-glutamine + β-D-fructofuranose 6-phosphate <=> L-glutamate + D-glucosamine 6-phosphate (EC 2.6.1.16; L-GLN-FRUCT-6-P-AMINOTRANS-RXN)
   enzyme: L-glutamine—D-fructose-6-phosphate aminotransferase [Escherichia coli], encoded by glmS (b3729); inhibited by N-iodoacetylglucosamine 6-phosphate (irreversible), L-glutamate (competitive), 2-deoxy-2-amino glucitol-6-phosphate (competitive), 6-diazo-5-oxo-L-norleucine (competitive), pyridoxal 5'-phosphate (competitive), diethylpyrocarbonate, iodoacetamide (irreversible), pyridoxal 5'-phosphate, glutarate semialdehyde (irreversible), N3-(4-methoxyfumaroyl)-L-2,3-diaminopropanoate (competitive), L-glutamate-5-semialdehyde (competitive), N-3-fumaroyl-L-2,3-diaminopropanoate (competitive); located in cytosol
   enzyme: D-glucosamine-6-phosphate synthase [Campylobacter jejuni], encoded by ptmF (Q0P8S8) + ptmA (Q0P8S6)
   enzyme: glucosamine:fructose-6-phosphate aminotransferase, gene not recorded
   enzyme: glucosamine-6-phosphate synthase [Candida albicans], encoded by GFA1 (CAALFM_C302280CA); inhibited by UDP-N-acetyl-α-D-glucosamine (noncompetitive)
   enzyme: glutamine:fructose-6-phosphate amidotransferase [Rattus norvegicus], encoded by Gfpt1 (P82808); inhibited by UDP-N-acetyl-α-D-glucosamine (competitive), 5,5'-dithio-bis-2-nitrobenzoate, 4,4'-dithiodipyridine (competitive), 6-diazo-5-oxo-L-norleucine (competitive)
   enzyme: glutamine—fructose-6-phosphate transaminase [Sulfolobus tokodaii], encoded by glmS (STK_21860)
   enzyme: glucosamine-fructose-6-phosphate aminotransferase [Drosophila melanogaster], encoded by Gfat1 (Q9Y093); inhibited by UDP-N-acetyl-α-D-glucosamine
   enzyme: glutamine:fructose-6-phosphate amidotransferase [Homo sapiens], encoded by GFPT1 (Q06210); inhibited by GMP, UDP-N-acetyl-D-galactosamine, CMP, dTMP, UMP, N-acetyl-D-glucosamine 6-phosphate, UDP-N-acetyl-α-D-glucosamine (competitive), AMP, D-glucosamine 6-phosphate (competitive)
   enzyme: L-glutamine-D-fructose-6-phosphate aminotransferase [Arabidopsis thaliana], encoded by GFAT
3. D-glucosamine 6-phosphate + acetyl-CoA => N-acetyl-D-glucosamine 6-phosphate + H+ + coenzyme A (EC 2.3.1.4; GLUCOSAMINEPNACETYLTRANS-RXN)
   enzyme: glucosamine-6-phosphate acetyltransferase, gene not recorded (protein glucosamine 6-phosphate N-acetyltransferase)
   enzyme: glucosamine 6-phosphate N-acetylase [Giardia intestinalis], encoded by GNA (Q868I8); located in cytosol
   enzyme: glucosamine-6-phosphate N-acetyltransferase [Aedes aegypti], encoded by Gna (Q5Q126)
   enzyme: glucosamine-6-phosphate N-acetyltransferase [Saccharomyces cerevisiae], encoded by GNA1 (YFL017C)
   enzyme: glucosamine-6-phosphate acetyltransferase [Mus musculus], encoded by Gnpnat1 (Q9JK38); located in late endosome membrane, Golgi membrane, lysosomal membrane
   enzyme: glucosamine 6-phosphate N-acetylase [Arabidopsis thaliana], encoded by GNA1; located in endoplasmic reticulum
4. N-acetyl-D-glucosamine 6-phosphate <=> N-acetyl-α-D-glucosamine 1-phosphate (EC 5.4.2.3; PHOSACETYLGLUCOSAMINEMUT-RXN)
   enzyme: phosphoacetylglucosamine mutase [Giardia intestinalis], encoded by AGM (Q868I7); cofactors: Mg2+; activated by N-acetyl-D-glucosamine 1,6-bisphosphate; located in cytosol
   enzyme: phosphoacetylglucosamine mutase [Aedes aegypti], encoded by Pagm (Q58I85)
   enzyme: N-acetylglucosamine-phosphate mutase [Saccharomyces cerevisiae], encoded by PCM1 (YEL058W)
   enzyme: phosphoacetylglucosamine mutase [Homo sapiens], encoded by PGM3 (O95394); activated by α-glucose 1,6-bisphosphate
5. UTP + N-acetyl-α-D-glucosamine 1-phosphate + H+ => UDP-N-acetyl-α-D-glucosamine + diphosphate (EC 2.7.7.23; NAG1P-URIDYLTRANS-RXN)
   enzyme: UDP-N-acetylglucosamine pyrophosphorylase [Saccharomyces cerevisiae], encoded by QRI1 (YDL103C)
   enzyme: UDP-N-acetylglucosamine pyrophosphorylase [Giardia intestinalis], encoded by UAP (Q8MUP8); cofactors: Mg2+; located in cytosol
   enzyme: UDP-N-acetylglucosamine pyrophosphorylase [Aedes aegypti], encoded by Uap (Q6GW02)
   enzyme: UDP-N-acetylglucosamine diphosphorylase [Sulfolobus tokodaii], encoded by ST0452 (STK_04520); cofactors: Mg2+
   enzyme: N-acetylglucosamine-1-phosphate uridyltransferase [Escherichia coli], encoded by glmU (b3730); cofactors: Mg2+; located in cytosol
   enzyme: UDP-N-acetylglucosamine pyrophosphorylase, gene not recorded (protein UDP-N-acetylglucosamine pyrophosphorylase subunit); activated by Zn2+, Ni2+, Co2+, Mg2+, Mn2+, Cu2+, Fe2+
   enzyme: N-acetylglucosamine-1-phosphate uridylyltransferase [Arabidopsis thaliana], encoded by AT2G35020.1 (At2g35020)
6. UDP-N-acetyl-α-D-glucosamine + chitin => UDP + chitin (EC 2.4.1.16; CHITIN-SYNTHASE-RXN)
   enzyme: chitin synthase [Ustilago maydis], encoded by CHS3 (UMAG_10120)
   enzyme: chitin synthase [Saccharomyces cerevisiae], encoded by CHS2 (YBR038W); cofactors: Mn2+, Mg2+, Co2+; inhibited by Cd2+, EDTA, tetrahydroobvatol, obvatol
   enzyme: chitin synthase [Manduca sexta], encoded by CHS2 (Q530Z6)
7. D-glucopyranose + ATP => D-glucopyranose 6-phosphate + ADP + H+ (EC 2.7.1.1, 2.7.1.2; GLUCOKIN-RXN)
   enzyme: glucokinase [Streptococcus mutans], encoded by glk (Q8DVE8); activated by Co2+ (allosteric), Mn2+ (allosteric); inhibited by β-D-glucose 6-phosphate (competitive), ADP (noncompetitive)
   enzyme: D-glucopyranose 6-kinase [Homo sapiens], encoded by HK3 (P52790), HK1 (P19367); located in membrane
   enzyme: glucokinase [Escherichia coli], encoded by glk (b2388); inhibited by D-glucosamine, phosphoenolpyruvate (competitive); located in cytosol
   enzyme: hexokinase [Arabidopsis thaliana], encoded by HXK2 (At2g19860), HXK1 (At4g29130)
   enzyme: glucokinase [Saccharomyces cerevisiae], encoded by GLK1 (YCL040W)
   enzyme: glucokinase [Thermotoga maritima], encoded by glk (TM_1469); activated by Co2+ (allosteric), Mn2+ (allosteric), Mg2+ (allosteric)
   enzyme: ATP:D-glucose 6-phosphotransferase [Nicotiana tabacum], encoded by Hxk2 (Q6Q8A5); located in chloroplast stroma
   enzyme: D-glucopyranose 6-kinase [Homo sapiens], encoded by HK2 (P52789); located in mitochondrial outer membrane
   enzyme: α-D-glucopyranose 6-kinase [Homo sapiens], encoded by HK2 (P52789); located in mitochondrial outer membrane
   enzyme: glucokinase [Homo sapiens], encoded by GCK (P35557)
   enzyme: α-D-glucopyranose 6-kinase [Homo sapiens], encoded by HK3 (P52790), HK1 (P19367); located in membrane
   enzyme: glucokinase [Giardia intestinalis], encoded by GL50803_8826 (E2RU42); inhibited by ADP (competitive), β-D-glucose 6-phosphate (competitive)
   enzyme: glucokinase [Bacillus subtilis], encoded by glcK (BSU24850); located in cytosol
8. D-glucopyranose 6-phosphate <=> α-D-glucopyranose 1-phosphate (EC 5.4.2.2; PHOSPHOGLUCMUT-RXN)
   enzyme: phosphoglucomutase [Saccharomyces cerevisiae], encoded by PGM2 (YMR105C); inhibited by Li+
   enzyme: phosphoglucomutase [Homo sapiens], encoded by PGM2 (MSTP006)
   enzyme: phosphoglucomutase [Arabidopsis thaliana], encoded by PGM (At5g51820)
   enzyme: phosphoglucomutase [Saccharomyces cerevisiae], encoded by PGM1 (YKL127W)
   enzyme: α-phosphoglucomutase [Bacillus subtilis], encoded by pgcA (BSU09310)
   enzyme: phosphoglucomutase [Pseudomonas aeruginosa], encoded by algC (PA5322); cofactors: Mg2+
   enzyme: α-phosphoglucomutase, gene not recorded (protein StpPGM)
   enzyme: phosphoglucomutase [Homo sapiens], encoded by PGM2 (MSTP006); activated by Mg2+ (allosteric)
   enzyme: phosphoglucomutase [Escherichia coli], encoded by pgm (b0688); cofactors: Mg2+; activated by α-glucose 1,6-bisphosphate, L-cysteine; inhibited by acetyl-CoA (noncompetitive), GTP (noncompetitive), Be2+, p-chloromercuribenzoate, α-glucose 1,6-bisphosphate (competitive), Mn2+, Fe2+, dTDP (noncompetitive), α-D-glucopyranose 1-phosphate (competitive), Cu+, coenzyme A (noncompetitive), Al3+; located in cytosol
   enzyme: phosphoglucomutase [Mycobacterium tuberculosis], encoded by pgmA (I6Y2G3); inhibited by β-D-fructose 2,6-bisphosphate (competitive); located in cytosol
   enzyme: phosphoglucomutase [Homo sapiens], encoded by PGM1 (P36871); cofactors: Mg2+; located in cytoplasm
   enzyme: phosphoglucomutase [Bifidobacterium longum], encoded by pgmA
   enzyme: phosphoglucomutase [Lactococcus lactis], encoded by pgmA
   enzyme: phosphoglucomutase [Solanum tuberosum], encoded by pgm II
   enzyme: phosphoglucomutase [Yersinia enterocolitica (type O:8)], encoded by pgm (A1JQP9)
9. α,α-trehalose + H2O => β-D-glucopyranose + α-D-glucopyranose (EC 3.2.1.28; TREHALA-RXN)
   enzyme: trehalase [Saccharomyces cerevisiae], encoded by NTH1 (YDR001C); inhibited by p-hydroxymercuribenzoate, EGTA, Hg2+, EDTA
   enzyme: trehalase [Escherichia coli], encoded by treA (b1197); inhibited by casuarine; located in periplasm (sensu Gram-negative Bacteria)
   enzyme: trehalase [Apis mellifera], encoded by LOC410795 (A8J4S9); inhibited by ammonium, K+, Na+, diethylpyrocarbonate, N,N,N',N'-tetramethylethylenediamine, 1-ethyl-3-(3-dimethylaminopropyl)-carbodiimide
   enzyme: trehalase [Saccharomyces cerevisiae], encoded by NTH2 (YBR001C), ATH1 (YPR026W)
   enzyme: trehalase [Escherichia coli], encoded by treF (b3519); located in cytosol

Genes (57): PGI1, pgi, GPIS, ST0242, fruI, GPI, GL50803_9115, pgiA, glmS, ptmF, ptmA, GFA1, Gfpt1, Gfat1, GFPT1, GFAT, GNA, Gna, GNA1, Gnpnat1, AGM, Pagm, PCM1, PGM3, QRI1, UAP, Uap, ST0452, glmU, AT2G35020.1, CHS3, CHS2, glk, HK3, HK1, HXK2, GLK1, Hxk2, HK2, GCK, GL50803_8826, HXK1, glcK, PGM2, PGM, PGM1, pgcA, algC, pgm, pgmA, pgm II, NTH1, treA, LOC410795, NTH2, treF, ATH1

Identifier: PWY-6981
Pathway class: Polysaccharide Biosynthesis
Sub-pathways: UDP-N-acetyl-D-glucosamine biosynthesis II; trehalose degradation II (cytosolic)
Linked pathways: α,α-trehalose -> trehalose biosynthesis I
Expected taxonomic range: Mollusca; Nematoda; Cnidaria; Porifera; Entamoeba; Arthropoda; Fungi
Key reactions: chitin synthase; trehalase
